Organism: Homo sapiens
Source: CORUM
Cell line: HEK293 cells
Purification: coimmunoprecipitation; two hybrid array
Reference: PMID 12060745

Subunits (2):
- KCNF1 (potassium voltage-gated channel modifier subfamily F member 1): Voltage-gated potassium channel regulatory subunit KCNF1; 4 copies
- KCNG3 (potassium voltage-gated channel modifier subfamily G member 3): Voltage-gated potassium channel regulatory subunit KCNG3; 4 copies

Complex: KCNF1-KCNG3 complex
Functions: voltage-gated potassium channel activity; potassium ion transmembrane transport
